Relations of Homo sapiens POM121L1P in Comparative Toxicogenomics Database, through Pathway Commons

POM121L1P is affected by benzo[a]pyrene [PMID 22316170, 30157460]; benzo[e]pyrene [PMID 30157460]; butanal [PMID 26079696]; gold molecular entity [PMID 34973136]; methapyrilene [PMID 30157460]; sodium arsenite [PMID 29301061]; valproic acid [PMID 29154799].